A compound

Properties
* Formula: C16H13ClN2O2
* Exact mass: 300.0666
* Mol weight: 300.7396

The compound described above: 3-(4-Chloro-benzyl)-5-(2-methoxy-phenyl)-[1,2,4]oxadiazole
KEGG compound C11566

Cross-references
* PubChem: 13731
* ChEBI: 1428
* NIKKAJI: J1.679.147D
